Thomas2014 - The effect of aspirin resistance on platelet metabolism (constraint-based modelling) (BioModels MODEL1401290000): Expanded Glycerophospholipid metabolism (part 1 of 2)
Organism: an unnamed organism
150 reactions and 40 genes.

- H+ cytosol + CTP cytosol + pa hs 16 0 16 0 → Diphosphate cytosol + cdpdag hs 16 0 16 0 in the cytosol. Phosphatidate cytidylyltransferase (C16:0, C16:0), encoded by 1040.
- myo-Inositol cytosol + cdpdag hs 16 0 16 0 → CMP cytosol + H+ cytosol + pail hs 16 0 16 0 in the cytosol. Phosphatidylinositol synthase (Homo sapiens, C16:0, C16:0), encoded by 10423.
- H+ cytosol + pa hs 16 0 18 0 + CTP cytosol → Diphosphate cytosol + cdpdag hs 16 0 18 0 in the cytosol. CDS 16 0 18 0, encoded by 1040.
- cdpdag hs 16 0 18 0 + myo-Inositol cytosol → CMP cytosol + H+ cytosol + pail hs 16 0 18 0 in the cytosol. CDIPTr 16 0 18 0, encoded by 10423.
- H+ cytosol + CTP cytosol + pa hs 16 0 18 1 → Diphosphate cytosol + cdpdag hs 16 0 18 1 in the cytosol. Phosphatidate cytidylyltransferase (C16:0, C18:1), encoded by 1040.
- cdpdag hs 16 0 18 1 + myo-Inositol cytosol → CMP cytosol + H+ cytosol + pail hs 16 0 18 1 in the cytosol. Phosphatidylinositol synthase (Homo sapiens, C16:0, C18:1), encoded by 10423.
- H+ cytosol + pa hs 16 0 18 2 + CTP cytosol → cdpdag hs 16 0 18 2 + Diphosphate cytosol in the cytosol. Phosphatidate cytidylyltransferase (C16:0, C18:2), encoded by 1040.
- cdpdag hs 16 0 18 2 + myo-Inositol cytosol → H+ cytosol + pail hs 16 0 18 2 + CMP cytosol in the cytosol. Phosphatidylinositol synthase (Homo sapiens, C16:0, C18:2), encoded by 10423.
- pa hs 16 0 20 4 + H+ cytosol + CTP cytosol → Diphosphate cytosol + cdpdag hs 16 0 20 4 in the cytosol. CDS 16 0 20 4, encoded by 1040.
- myo-Inositol cytosol + cdpdag hs 16 0 20 4 → CMP cytosol + pail hs 16 0 20 4 + H+ cytosol in the cytosol. CDIPTr 16 0 20 4, encoded by 10423.
- H+ cytosol + pa hs 18 0 18 0 + CTP cytosol → Diphosphate cytosol + cdpdag hs 18 0 18 0 in the cytosol. CDS 18 0 18 0, encoded by 1040.
- myo-Inositol cytosol + cdpdag hs 18 0 18 0 → CMP cytosol + H+ cytosol + pail hs 18 0 18 0 in the cytosol. CDIPTr 18 0 18 0, encoded by 10423.
- CTP cytosol + pa hs 18 0 18 1 + H+ cytosol → cdpdag hs 18 0 18 1 + Diphosphate cytosol in the cytosol. CDS 18 0 18 1, encoded by 1040.
- cdpdag hs 18 0 18 1 + myo-Inositol cytosol → pail hs 18 0 18 1 + CMP cytosol + H+ cytosol in the cytosol. CDIPTr 18 0 18 1, encoded by 10423.
- CTP cytosol + pa hs 18 0 18 2 + H+ cytosol → Diphosphate cytosol + cdpdag hs 18 0 18 2 in the cytosol. CDS 18 0 18 2, encoded by 1040.
- myo-Inositol cytosol + cdpdag hs 18 0 18 2 → pail hs 18 0 18 2 + CMP cytosol + H+ cytosol in the cytosol. CDIPTr 18 0 18 2, encoded by 10423.
- phosphatidic acid (homo sapiens, C18:0, C20:4) cytosol + CTP cytosol + H+ cytosol → Diphosphate cytosol + CDP diacylglycerol (homo sapiens, C18:0, C20:4) cytosol in the cytosol. CDS 18 0 20 4, encoded by 1040.
- myo-Inositol cytosol + CDP diacylglycerol (homo sapiens, C18:0, C20:4) cytosol → phosphatidylinositol (homo sapiens, C18:0, C20:4) cytosol + H+ cytosol + CMP cytosol in the cytosol. CDIPTr 18 0 20 4, encoded by 10423.
- pa hs 18 1 18 1 + CTP cytosol + H+ cytosol → Diphosphate cytosol + cdpdag hs 18 1 18 1 in the cytosol. Phosphatidate cytidylyltransferase (C18:1,C18:1), encoded by 1040.
- myo-Inositol cytosol + cdpdag hs 18 1 18 1 → pail hs 18 1 18 1 + H+ cytosol + CMP cytosol in the cytosol. Phosphatidylinositol synthase (Homo sapiens, C18:1,C18:1), encoded by 10423.
- H+ cytosol + CTP cytosol + pa hs 18 1 18 2 → Diphosphate cytosol + cdpdag hs 18 1 18 2 in the cytosol. Phosphatidate cytidylyltransferase (C18:1,C18:2), encoded by 1040.
- myo-Inositol cytosol + cdpdag hs 18 1 18 2 → pail hs 18 1 18 2 + CMP cytosol + H+ cytosol in the cytosol. Phosphatidylinositol synthase (Homo sapiens, C18:1,C18:2), encoded by 10423.
- pa hs 18 1 20 4 + CTP cytosol + H+ cytosol → Diphosphate cytosol + cdpdag hs 18 1 20 4 in the cytosol. CDS 18 1 20 4, encoded by 1040.
- myo-Inositol cytosol + cdpdag hs 18 1 20 4 → pail hs 18 1 20 4 + CMP cytosol + H+ cytosol in the cytosol. CDIPTr 18 1 20 4, encoded by 10423.
- pa hs 18 2 18 2 + CTP cytosol + H+ cytosol → Diphosphate cytosol + cdpdag hs 18 2 18 2 in the cytosol. CDS 18 2 18 2, encoded by 1040.
- cdpdag hs 18 2 18 2 + myo-Inositol cytosol → pail hs 18 2 18 2 + CMP cytosol + H+ cytosol in the cytosol. CDIPTr 18 2 18 2, encoded by 10423.
- pa hs 18 2 20 4 + CTP cytosol + H+ cytosol → cdpdag hs 18 2 20 4 + Diphosphate cytosol in the cytosol. CDS 18 2 20 4, encoded by 1040.
- myo-Inositol cytosol + cdpdag hs 18 2 20 4 → pail hs 18 2 20 4 + H+ cytosol + CMP cytosol in the cytosol. CDIPTr 18 2 20 4, encoded by 10423.
- pa hs 20 4 20 4 + H+ cytosol + CTP cytosol → cdpdag hs 20 4 20 4 + Diphosphate cytosol in the cytosol. CDS 20 4 20 4, encoded by 1040.
- cdpdag hs 20 4 20 4 + myo-Inositol cytosol → pail hs 20 4 20 4 + CMP cytosol + H+ cytosol in the cytosol. CDIPTr 20 4 20 4, encoded by 10423.
- H2O cytosol + pail hs 20 4 20 4 → H+ cytosol + 1D-myo-Inositol 1-phosphate cytosol + dag hs 20 4 20 4 in the cytosol. PIPLC 20 4 20 4, encoded by 113026 or 23236 or 84812 or 257068 or 9651 or 89869 or 5330 or 5331 or 5332 or 5333 or 5334 or 5335 or 5336 or 51196 or 23007.
- pail hs 20 4 20 4 + ATP cytosol → pail4p hs 20 4 20 4 + ADP cytosol + H+ cytosol in the cytosol. PIK4 20 4 20 4, encoded by 5297 or 5298 or 55361.
- pail4p hs 20 4 20 4 + H2O cytosol → 1D-myo-Inositol 1,4-bisphosphate cytosol + H+ cytosol + dag hs 20 4 20 4 in the cytosol. PI4PLC 20 4 20 4, encoded by 113026 or 23236 or 84812 or 9651 or 257068 or 89869 or 5330 or 5331 or 5332 or 5333 or 5334 or 5335 or 5336 or 51196 or 23007.
- pail4p hs 20 4 20 4 + ATP cytosol → pail34p hs 20 4 20 4 + H+ cytosol + ADP cytosol in the cytosol. PI4P3K 20 4 20 4, encoded by 5286 or 5287 or 5288 or 5290 or 5291 or 5293 or 5294 or 23533 or 5296 or 10870 or 8503 or 5295.
- ATP cytosol + pail34p hs 20 4 20 4 → pail345p hs 20 4 20 4 + ADP cytosol + H+ cytosol in the cytosol. PI34P5K 20 4 20 4, encoded by 8394 or 8395 or 23396.
- pail345p hs 20 4 20 4 + H2O cytosol → pail45p hs 20 4 20 4 + Phosphate cytosol in the cytosol. PI345P3P 20 4 20 4, encoded by 5728.
- pail45p hs 20 4 20 4 + ATP cytosol → pail345p hs 20 4 20 4 + ADP cytosol + H+ cytosol in the cytosol. PI4P5K 20 4 20 4, encoded by 200576 or 23396 or 8394 or 8395 or 8396 or 5305 or 79837.
- pail45p hs 20 4 20 4 + H2O cytosol → dag hs 20 4 20 4 + H+ cytosol + 1D-myo-Inositol 1,4,5-trisphosphate cytosol in the cytosol. PI45PLC 20 4 20 4, encoded by 113026 or 23236 or 84812 or 9651 or 257068 or 89869 or 5330 or 5331 or 5332 or 5333 or 5334 or 5335 or 5336 or 51196 or 23007.
- pail hs 18 2 20 4 + H2O cytosol → dag hs 18 2 20 4 + 1D-myo-Inositol 1-phosphate cytosol + H+ cytosol in the cytosol. PIPLC 18 2 20 4, encoded by 113026 or 23236 or 84812 or 257068 or 9651 or 89869 or 5330 or 5331 or 5332 or 5333 or 5334 or 5335 or 5336 or 51196 or 23007.
- pail hs 18 2 20 4 + ATP cytosol → pail4p hs 18 2 20 4 + ADP cytosol + H+ cytosol in the cytosol. PIK4 18 2 20 4, encoded by 5297 or 5298 or 55361.
- pail4p hs 18 2 20 4 + H2O cytosol → dag hs 18 2 20 4 + 1D-myo-Inositol 1,4-bisphosphate cytosol + H+ cytosol in the cytosol. PI4PLC 18 2 20 4, encoded by 113026 or 23236 or 84812 or 9651 or 257068 or 89869 or 5330 or 5331 or 5332 or 5333 or 5334 or 5335 or 5336 or 51196 or 23007.
- ATP cytosol + pail4p hs 18 2 20 4 → pail34p hs 18 2 20 4 + H+ cytosol + ADP cytosol in the cytosol. PI4P3K 18 2 20 4, encoded by 5286 or 5287 or 5288 or 5290 or 5291 or 5293 or 5294 or 23533 or 5296 or 10870 or 8503 or 5295.
- pail34p hs 18 2 20 4 + ATP cytosol → pail345p hs 18 2 20 4 + ADP cytosol + H+ cytosol in the cytosol. PI34P5K 18 2 20 4, encoded by 8394 or 8395 or 23396.
- H2O cytosol + pail345p hs 18 2 20 4 → Phosphate cytosol + pail45p hs 18 2 20 4 in the cytosol. PI345P3P 18 2 20 4, encoded by 5728.
- pail45p hs 18 2 20 4 + ATP cytosol → pail345p hs 18 2 20 4 + ADP cytosol + H+ cytosol in the cytosol. PI4P5K 18 2 20 4, encoded by 200576 or 23396 or 8394 or 8395 or 8396 or 5305 or 79837.
- pail45p hs 18 2 20 4 + H2O cytosol → dag hs 18 2 20 4 + H+ cytosol + 1D-myo-Inositol 1,4,5-trisphosphate cytosol in the cytosol. PI45PLC 18 2 20 4, encoded by 113026 or 23236 or 84812 or 9651 or 257068 or 89869 or 5330 or 5331 or 5332 or 5333 or 5334 or 5335 or 5336 or 51196 or 23007.
- pail hs 18 2 18 2 + H2O cytosol → dag hs 18 2 18 2 + 1D-myo-Inositol 1-phosphate cytosol + H+ cytosol in the cytosol. PIPLC 18 2 18 2, encoded by 113026 or 23236 or 84812 or 257068 or 9651 or 89869 or 5330 or 5331 or 5332 or 5333 or 5334 or 5335 or 5336 or 51196 or 23007.
- pail hs 18 2 18 2 + ATP cytosol → pail4p hs 18 2 18 2 + ADP cytosol + H+ cytosol in the cytosol. PIK4 18 2 18 2, encoded by 5297 or 5298 or 55361.
- H2O cytosol + pail4p hs 18 2 18 2 → H+ cytosol + dag hs 18 2 18 2 + 1D-myo-Inositol 1,4-bisphosphate cytosol in the cytosol. PI4PLC 18 2 18 2, encoded by 113026 or 23236 or 84812 or 9651 or 257068 or 89869 or 5330 or 5331 or 5332 or 5333 or 5334 or 5335 or 5336 or 51196 or 23007.
- pail4p hs 18 2 18 2 + ATP cytosol → H+ cytosol + ADP cytosol + pail34p hs 18 2 18 2 in the cytosol. PI4P3K 18 2 18 2, encoded by 5286 or 5287 or 5288 or 5290 or 5291 or 5293 or 5294 or 23533 or 5296 or 10870 or 8503 or 5295.
- ATP cytosol + pail34p hs 18 2 18 2 → pail345p hs 18 2 18 2 + H+ cytosol + ADP cytosol in the cytosol. PI34P5K 18 2 18 2, encoded by 8394 or 8395 or 23396.
- pail345p hs 18 2 18 2 + H2O cytosol → pail45p hs 18 2 18 2 + Phosphate cytosol in the cytosol. PI345P3P 18 2 18 2, encoded by 5728.
- pail45p hs 18 2 18 2 + ATP cytosol → pail345p hs 18 2 18 2 + ADP cytosol + H+ cytosol in the cytosol. PI4P5K 18 2 18 2, encoded by 200576 or 23396 or 8394 or 8395 or 8396 or 5305 or 79837.
- H2O cytosol + pail45p hs 18 2 18 2 → H+ cytosol + dag hs 18 2 18 2 + 1D-myo-Inositol 1,4,5-trisphosphate cytosol in the cytosol. PI45PLC 18 2 18 2, encoded by 113026 or 23236 or 84812 or 9651 or 257068 or 89869 or 5330 or 5331 or 5332 or 5333 or 5334 or 5335 or 5336 or 51196 or 23007.
- H2O cytosol + pail hs 18 1 20 4 → dag hs 18 1 20 4 + 1D-myo-Inositol 1-phosphate cytosol + H+ cytosol in the cytosol. PIPLC 18 1 20 4, encoded by 113026 or 23236 or 84812 or 257068 or 9651 or 89869 or 5330 or 5331 or 5332 or 5333 or 5334 or 5335 or 5336 or 51196 or 23007.
- pail hs 18 1 20 4 + ATP cytosol → H+ cytosol + ADP cytosol + pail4p hs 18 1 20 4 in the cytosol. PIK4 18 1 20 4, encoded by 5297 or 5298 or 55361.
- H2O cytosol + pail4p hs 18 1 20 4 → dag hs 18 1 20 4 + 1D-myo-Inositol 1,4-bisphosphate cytosol + H+ cytosol in the cytosol. PI4PLC 18 1 20 4, encoded by 113026 or 23236 or 84812 or 9651 or 257068 or 89869 or 5330 or 5331 or 5332 or 5333 or 5334 or 5335 or 5336 or 51196 or 23007.
- pail4p hs 18 1 20 4 + ATP cytosol → pail34p hs 18 1 20 4 + ADP cytosol + H+ cytosol in the cytosol. PI4P3K 18 1 20 4, encoded by 5286 or 5287 or 5288 or 5290 or 5291 or 5293 or 5294 or 23533 or 5296 or 10870 or 8503 or 5295.
- pail34p hs 18 1 20 4 + ATP cytosol → pail345p hs 18 1 20 4 + ADP cytosol + H+ cytosol in the cytosol. PI34P5K 18 1 20 4, encoded by 8394 or 8395 or 23396.
- pail345p hs 18 1 20 4 + H2O cytosol → pail45p hs 18 1 20 4 + Phosphate cytosol in the cytosol. PI345P3P 18 1 20 4, encoded by 5728.
- pail45p hs 18 1 20 4 + ATP cytosol → pail345p hs 18 1 20 4 + ADP cytosol + H+ cytosol in the cytosol. PI4P5K 18 1 20 4, encoded by 200576 or 23396 or 8394 or 8395 or 8396 or 5305 or 79837.
- H2O cytosol + pail45p hs 18 1 20 4 → 1D-myo-Inositol 1,4,5-trisphosphate cytosol + H+ cytosol + dag hs 18 1 20 4 in the cytosol. PI45PLC 18 1 20 4, encoded by 113026 or 23236 or 84812 or 9651 or 257068 or 89869 or 5330 or 5331 or 5332 or 5333 or 5334 or 5335 or 5336 or 51196 or 23007.
- H2O cytosol + pail hs 18 1 18 2 → H+ cytosol + dag hs 18 1 18 2 + 1D-myo-Inositol 1-phosphate cytosol in the cytosol. Phosphatidylinositol phospholipase C (C18:1,C18:2), encoded by 113026 or 23236 or 84812 or 257068 or 9651 or 89869 or 5330 or 5331 or 5332 or 5333 or 5334 or 5335 or 5336 or 51196 or 23007.
- ATP cytosol + pail hs 18 1 18 2 → pail4p hs 18 1 18 2 + H+ cytosol + ADP cytosol in the cytosol. Phosphatidylinositol 4-kinase (C18:1,C18:2), encoded by 5297 or 5298 or 55361.
- pail4p hs 18 1 18 2 + H2O cytosol → 1D-myo-Inositol 1,4-bisphosphate cytosol + dag hs 18 1 18 2 + H+ cytosol in the cytosol. Phosphatidylinositol 4-phosphate phospholipase C (C18:1,C18:2), encoded by 113026 or 23236 or 84812 or 9651 or 257068 or 89869 or 5330 or 5331 or 5332 or 5333 or 5334 or 5335 or 5336 or 51196 or 23007.
- pail4p hs 18 1 18 2 + ATP cytosol → pail34p hs 18 1 18 2 + ADP cytosol + H+ cytosol in the cytosol. PI4P3K 18 1 18 2, encoded by 5286 or 5287 or 5288 or 5290 or 5291 or 5293 or 5294 or 23533 or 5296 or 10870 or 8503 or 5295.
- ATP cytosol + pail34p hs 18 1 18 2 → pail345p hs 18 1 18 2 + H+ cytosol + ADP cytosol in the cytosol. PI34P5K 18 1 18 2, encoded by 8394 or 8395 or 23396.
- H2O cytosol + pail345p hs 18 1 18 2 → Phosphate cytosol + pail45p hs 18 1 18 2 in the cytosol. PI345P3P 18 1 18 2, encoded by 5728.
- ATP cytosol + pail45p hs 18 1 18 2 → pail345p hs 18 1 18 2 + H+ cytosol + ADP cytosol in the cytosol. PI4P5K 18 1 18 2, encoded by 200576 or 23396 or 8394 or 8395 or 8396 or 5305 or 79837.
- H2O cytosol + pail45p hs 18 1 18 2 → dag hs 18 1 18 2 + H+ cytosol + 1D-myo-Inositol 1,4,5-trisphosphate cytosol in the cytosol. Phosphatidylinositol 4,5-bisphosphate phospholipase C (C18:1, C18:2), encoded by 113026 or 23236 or 84812 or 9651 or 257068 or 89869 or 5330 or 5331 or 5332 or 5333 or 5334 or 5335 or 5336 or 51196 or 23007.
- pail hs 18 1 18 1 + H2O cytosol → dag hs 18 1 18 1 + 1D-myo-Inositol 1-phosphate cytosol + H+ cytosol in the cytosol. Phosphatidylinositol phospholipase C (C18:1,C18:1), encoded by 113026 or 23236 or 84812 or 257068 or 9651 or 89869 or 5330 or 5331 or 5332 or 5333 or 5334 or 5335 or 5336 or 51196 or 23007.
- pail hs 18 1 18 1 + ATP cytosol → pail4p hs 18 1 18 1 + ADP cytosol + H+ cytosol in the cytosol. Phosphatidylinositol 4-kinase (C18:1,C18:1), encoded by 5297 or 5298 or 55361.
- H2O cytosol + pail4p hs 18 1 18 1 → H+ cytosol + 1D-myo-Inositol 1,4-bisphosphate cytosol + dag hs 18 1 18 1 in the cytosol. Phosphatidylinositol 4-phosphate phospholipase C (C18:1,C18:1), encoded by 113026 or 23236 or 84812 or 9651 or 257068 or 89869 or 5330 or 5331 or 5332 or 5333 or 5334 or 5335 or 5336 or 51196 or 23007.
- pail4p hs 18 1 18 1 + ATP cytosol → H+ cytosol + ADP cytosol + pail34p hs 18 1 18 1 in the cytosol. PI4P3K 18 1 18 1, encoded by 5286 or 5287 or 5288 or 5290 or 5291 or 5293 or 5294 or 23533 or 5296 or 10870 or 8503 or 5295.
- pail34p hs 18 1 18 1 + ATP cytosol → pail345p hs 18 1 18 1 + ADP cytosol + H+ cytosol in the cytosol. PI34P5K 18 1 18 1, encoded by 8394 or 8395 or 23396.
- pail345p hs 18 1 18 1 + H2O cytosol → pail45p hs 18 1 18 1 + Phosphate cytosol in the cytosol. PI345P3P 18 1 18 1, encoded by 5728.
- ATP cytosol + pail45p hs 18 1 18 1 → pail345p hs 18 1 18 1 + ADP cytosol + H+ cytosol in the cytosol. PI4P5K 18 1 18 1, encoded by 200576 or 23396 or 8394 or 8395 or 8396 or 5305 or 79837.
- H2O cytosol + pail45p hs 18 1 18 1 → dag hs 18 1 18 1 + H+ cytosol + 1D-myo-Inositol 1,4,5-trisphosphate cytosol in the cytosol. Phosphatidylinositol 4,5-bisphosphate phospholipase C (C18:1, C18:1), encoded by 113026 or 23236 or 84812 or 9651 or 257068 or 89869 or 5330 or 5331 or 5332 or 5333 or 5334 or 5335 or 5336 or 51196 or 23007.
- phosphatidylinositol (homo sapiens, C18:0, C20:4) cytosol + H2O cytosol → H+ cytosol + 1D-myo-Inositol 1-phosphate cytosol + diacylglycerol (homo sapiens, C18:0, C20:4) cytosol in the cytosol. PIPLC 18 0 20 4, encoded by 113026 or 23236 or 84812 or 257068 or 9651 or 89869 or 5330 or 5331 or 5332 or 5333 or 5334 or 5335 or 5336 or 51196 or 23007.
- phosphatidylinositol (homo sapiens, C18:0, C20:4) cytosol + ATP cytosol → 1-Phosphatidyl-1D-myo-inositol 4-phosphate (homo sapiens, C18:0, C20:4) cytosol + H+ cytosol + ADP cytosol in the cytosol. PIK4 18 0 20 4, encoded by 5297 or 5298 or 55361.
- H2O cytosol + 1-Phosphatidyl-1D-myo-inositol 4-phosphate (homo sapiens, C18:0, C20:4) cytosol → H+ cytosol + 1D-myo-Inositol 1,4-bisphosphate cytosol + diacylglycerol (homo sapiens, C18:0, C20:4) cytosol in the cytosol. PI4PLC 18 0 20 4, encoded by 113026 or 23236 or 84812 or 9651 or 257068 or 89869 or 5330 or 5331 or 5332 or 5333 or 5334 or 5335 or 5336 or 51196 or 23007.